Wnt/Beta-catenin-related ncRNAs that regulate tumour cell proliferation, metastasis and invasion
The NcRNA/Wnt axis in lung cancer: oncogenic mechanisms, remarkable indicators and therapeutic targets. Yang Zhong, et al. J Transl Med. 2025;23(NA). PMC11907837, F2

Wnt/β-catenin-related ncRNAs that regulate tumour cell proliferation, metastasis and invasion. AEG-1: Astrocyte elevated gene-1; BRD4: Bromodomain-containing protein 4; cbx7: chromobox 7; CK1ε: Casein kinase 1ε; DDX3: DEAD-box helicase DDX3; DKK: Dickkopf WNT signaling pathway inhibitor; EZH2: Histone lysine N-methyltransferase EZH2; EZH2*: Zeste 2 polycomb repressive complex 2; FOXR2: Forkhead box R2; ITGB1: Integrinβ1; MYPT1: Myosin phosphatase target subunit 1; PLAGL2: pleomorphic adenoma gene like-2; RING: Ring finger protein; SIRT: Sirtuins; sFRP: secreted frizzled-related protein; SOX9: SRY-box transcription factor 9; SRSF1: Serine splicing factor 1; VANGL 2: VANGL planar cell polarity protein 2

Automatic matches of the figure's words to Homo sapiens gene names (unchecked): LINC00261, MIR1260B, VAPA, BRD4, MIR1253, LINC00222, APC, CTNNB1, MIR657, EZH2, MIR384, LINC00326, LINC00467, MIR744, VANGL2, MIR1270, PLAGL2, FOXR2, MIR185, CBX7, SNHG7
